3,5,6-trichloro-2-pyridinol degradation

Organisms with evidence: Ralstonia sp. T6
Source: MetaCyc
The source copy stores no step order; order and directions below are inferred from shared metabolites.

Reactions in order:
1. 3,5,6-trichloro-2-pyridinol + FADH2 + oxygen => 3,6-dichloropyridine-2,5-dione + FAD + chloride + H2O + 2 H+ (EC 1.14.14.172; RXN-20730)
   enzyme: 3,5,6-trichloro-2-pyridinol 5-monooxygenase [Ralstonia sp. T6], encoded by tcpA (L7VFL7)
2. 3,6-dichloropyridine-2,5-dione + FADH2 => 3,6-dichloropyridine-2,5-diol + FAD + H+ (RXN-20726; spontaneous)
3. 3,6-dichloropyridine-2,5-diol + FADH2 + oxygen => 6-chloro-3-hydroxypyridine-2,5-dione + FAD + chloride + H2O + 2 H+ (EC 1.14.14.172; RXN-20727)
   enzyme: 3,6-dichloropyridine-2,5-diol 3-monooxygenase [Ralstonia sp. T6], encoded by tcpA (L7VFL7)
4. 6-chloro-3-hydroxypyridine-2,5-dione + NADH + H+ => 6-chloropyridine-2,3,5-triol + NAD+ (RXN-20728; spontaneous)
5. 6-chloropyridine-2,3,5-triol + FADH2 + oxygen => 3,6-dihydroxypyridine-2,5-dione + FAD + chloride + H2O + 2 H+ (EC 1.14.14.172; RXN-20729)
   enzyme: 6-chloropyridine-2,3,5-triol 6-monooxygenase [Ralstonia sp. T6], encoded by tcpA (L7VFL7)
6. 3,6-dihydroxypyridine-2,5-dione + H2O => 5-amino-2,4,5-trioxopentanoate + H+ (EC 3.5.99.-; RXN-15576)
   enzyme: 3,6-dihydroxypyridine-2,5-dione hydrolase [Ralstonia sp. T6], encoded by dhpJ (L7VFM4)

Genes (2): tcpA, dhpJ

Identifier: PWY-7512
Synonyms: TCP degradation
Pathway class: Chloroaromatic Compound Degradation
Expected taxonomic range: Bacteria
Key reactions: 3,6-dihydroxypyridine-2,5-dione hydrolase
